DNA repair map: C NHEJ
Atlas of Cancer Signalling Network. Organism: Homo sapiens.

Classical non-homologous end joining (C_NHEJ) eliminates DNA double-strand breaks (DSBs) by direct ligation without the need for a homologous template, in contrast to homologous recombination. C_NHEJ typically utilizes short homologous DNA sequences at the end of the broken DNA helix to hook and join the two ends together. When the overhangs are perfectly compatible, C_NHEJ repairs the break accurately. When the overhangs are not compatible or the break has sharp ends, imprecise repair leads to loss of nucleotides and to deletions. C_NHEJ involves binding of the KU heterodimer to double-stranded DNA ends, recruitment of DNA-PKcs processing of ends, and recruitment of the DNA ligase IV (LIG4)-XRCC4 complex, which brings about ligation. This is the predominant double-strand break repair pathway in mammalian cells tha is active through the cell cycle. PMID:22258607 PMID:22918414 PMID:20691907 PMID:19772495 PMID:19847258 ======== References ========

Steps:
1. ATM [Nucleus] => ATM {phosphorylated at S1981, phosphorylated at S367, phosphorylated at S1893, active} [Nucleus] (stimulated by MLH1:PMS2 [Nucleus], MSH2 {phosphorylated}:MSH6 {phosphorylated} [Nucleus]; requires C_NHEJ_DNA_st1 gene [Nucleus], A_NHEJ_DNA_st1 gene [Nucleus], HR_DNA_st1 gene [Nucleus], Fanconi_DNA_st1 gene [Nucleus]; modulated by MRE11*/NBS*/RAD50 (MRE11 {active}:RAD50:NBS1 {phosphorylated at S343}) [Nucleus], ATM/H2AX*/MDC1/MRE11*/NBS*/RAD50 (MRE11:H2AFX {phosphorylated at S139, ubiquitinated}:ATM {phosphorylated at S1981, phosphorylated at S367, phosphorylated at S1893, active}:RAD50:MDC1 {phosphorylated}:NBS1 {phosphorylated at S343}) [Nucleus], PPP5C [Nucleus]; catalysed by ATM [Nucleus], CDK5 [Nucleus]; Auto-phosphorylation of ATM in response to DNA DSB: Amplification of ATM auto-phosphorylation by the complex ATM:MRNcomplex:H2AX:MDC1CDK5 phosphorylates and activates ATM; PMID 16332722, 17303408, 12556884, 16858402, 19151707)
2. ATR {phosphorylated, active} [Nucleus] + ATRIP [Nucleus] => ATR {phosphorylated, active}:ATRIP [Nucleus] (association; catalysed by MLH1:PMS2 [Nucleus], MSH2 {phosphorylated}:MSH6 {phosphorylated} [Nucleus]; requires Deaminated_alkylated_mismatched_base gene [Nucleus], Fanconi_DNA_st1 gene [Nucleus], HR_DNA_st1 gene [Nucleus], A_NHEJ_DNA_st1 gene [Nucleus], C_NHEJ_DNA_st1 gene [Nucleus]; DNA with O6-methylguanine adducts, MutSalpha and MutLalpha activate ATR/ATRIP and BER pathways performs the repair: Damaged DNA triggers ATR/ATRIP complex activation; PMID 16713580, 18543256)
3. DNA-PK [Nucleus] => DNA-PK {phosphorylated} [Nucleus] (catalysed by ATM/H2AX*/MDC1/MRE11*/NBS*/RAD50 (MRE11:H2AFX {phosphorylated at S139, ubiquitinated}:ATM {phosphorylated at S1981, phosphorylated at S367, phosphorylated at S1893, active}:RAD50:MDC1 {phosphorylated}:NBS1 {phosphorylated at S343}) [Nucleus], CHEK1 {phosphorylated, active} [Nucleus], ATM {phosphorylated at S1981, phosphorylated at S367, phosphorylated at S1893, active} [Nucleus], DNA-PK [Nucleus]; PMID 21376743)
4. MDC1 [Nucleus] => MDC1 {phosphorylated} [Nucleus] (catalysed by ATM {phosphorylated at S1981, phosphorylated at S367, phosphorylated at S1893, active} [Nucleus], CK2 {phosphorylated} [Nucleus]; PMID 18006705, 18583988)
5. PARP1 [Nucleus] => PARP1 {phosphorylated} [Nucleus] (requires Deaminated_alkylated_mismatched_base gene [Nucleus], Oxidized_ring-saturated_hydrolysed_base gene [Nucleus]; catalysed by ATR {phosphorylated, active} [Nucleus], ATM {phosphorylated at S1981, phosphorylated at S367, phosphorylated at S1893, active} [Nucleus])
6. RNF8 [Nucleus] + MDC1 {phosphorylated} [Nucleus] => RNF8:MDC1 {phosphorylated} [Nucleus] (association)
7. Ku80 [Nucleus] => Ku80 {ubiquitinated} [Nucleus] (catalysed by RNF8:MDC1 {phosphorylated} [Nucleus]; Complex RNF8:MDC1 ubiquitinates Ku80 and causes it's dissociation from DNA and degradation.This bring to shift from C_NHEJ to HR:; PMID 18809224, 18001825, 18678709)
8. XRCC1 {phosphorylated} [Nucleus] + LIG3 [Nucleus] + PARP1 {phosphorylated} [Nucleus] => LIG3/PARP*/XRCC1 (LIG3 {active}:XRCC1 {phosphorylated}:PARP1 {phosphorylated}) [Nucleus] (association)
9. PARP1 {phosphorylated} [Nucleus] => PARP1 [Nucleus] (catalysed by PARG [Nucleus])
10. H2AFX [Nucleus] + PARP1 {phosphorylated} [Nucleus] => H2AX*/PARP (H2AFX:PARP1) [Nucleus] (association)
11. p53 [Nucleus] + PARP1 {phosphorylated} [Nucleus] => PARP*/p53 (p53:PARP1) [Nucleus] (association)
12. PARP2 {phosphorylated} [Nucleus] + PARP1 {phosphorylated} [Nucleus] => PARP1 {phosphorylated}:PARP2 {phosphorylated} [Nucleus] (association; requires C_NHEJ_DNA_st1 gene [Nucleus], HR_DNA_st1 gene [Nucleus])
13. PARP3 [Nucleus] + PARP1 {phosphorylated} [Nucleus] => PARP1 {phosphorylated}:PARP3 [Nucleus] (association; requires C_NHEJ_DNA_st1 gene [Nucleus])
14. WRN [Nucleus] => WRN [Nucleus] (catalysed by PARP1 {phosphorylated} [Nucleus]; PMID 23082994)
15. PARP1 [Nucleus] => PARP1 {phosphorylated at Ser782, phosphorylated at Ser786, phosphorylated at Ser785} [Nucleus] (catalysed by CDK5 [Nucleus]; Triple phosphorylation by CDK5 inhibits PARP1; PMID 21922195)
16. Intact_DNA gene [Nucleus] => C_NHEJ_DNA_st1 gene [Nucleus] (catalysed by IR [Nucleus], UV [Nucleus], Topoisomerase inhibitors [Nucleus], Dbait [Nucleus]; http://dnatraffic.ibb.waw.pl/classification/dna_damages For C_NHEJ activation by IR For C_NHEJ activation by UV Topoisomerate inhibitors bloch double strand DNA repair by HR, C_NHEJ and Fanconi pathways For HR For Fanconi For activation by Dbait; PMID 22258607, 19267553, 18256616, 20691907, 23012265, 21785230, 17293412, 15367581, 23259582, 22123462, 20693240, 21414716, 23157317, 22068457, 22815765, 22042585, 19621083)
17. Intact_DNA gene [Nucleus] => HR_DNA_st1 gene [Nucleus] (catalysed by IR [Nucleus], UV [Nucleus], Interstrand crosslinking agents [Nucleus], Alkylating agents [Nucleus], Topoisomerase inhibitors [Nucleus], Replication error [Nucleus], Dbait [Nucleus]; http://dnatraffic.ibb.waw.pl/classification/dna_damages FOR HR activation by IR For HR activation by UV Interstrand crosslinking agents activate HR Topoisomerate inhibitors bloch double strand DNA repair by HR, C_NHEJ and Fanconi pathways For HR FOR Fanconi For activation by Dbait; PMID 22258607, 19267553, 18256616, 20723763, 21885354, 22987150, 20206282, 19398948, 1575062, 21701511, 23259582, 22123462, 20693240, 21414716, 23157317, 22068457, 22815765, 22042585, 19621083)
18. C_NHEJ_DNA_st1 gene [Nucleus] => C_NHEJ_DNA_st2 gene [Nucleus] (catalysed by Ku70*/Ku80 (Ku80:Ku70) [Nucleus], Ku70*/Ku80*/Securin (Ku80:Ku70:Securin) [Nucleus], G1 phase [Nucleus]; inhibited by BRCA1/CtIP*/MRE11*/PARP1/PARP2/NBS*/RAD50 (RAD50:MRE11 {active}:BRCA1:CTIP {phosphorylated at S372, phosphorylated at T847, phosphorylated at S267, ubiquitinated at BRCA1-dep}:NBS1 {phosphorylated at S343}:PARP1 {phosphorylated}:PARP2 {phosphorylated}) [Nucleus]; The complex MRN:BRCA1:phos-Ub-CtIP is central in the shift toward HR, because it activates resection for HR and blocks Ku70/80 of C_NHEJ: (for CDK-dep phosph),; PMID 19357644, 15485915, 19490890, 18716619, 20051983)
19. MRE11 [Nucleus] + RAD50 [Nucleus] + NBS1 {phosphorylated at S343} [Nucleus] => MRE11*/NBS*/RAD50 (MRE11 {active}:RAD50:NBS1 {phosphorylated at S343}) [Nucleus] (association; requires C_NHEJ_DNA_st1 gene [Nucleus], A_NHEJ_DNA_st1 gene [Nucleus], HR_DNA_st1 gene [Nucleus], Fanconi_DNA_st1 gene [Nucleus]; MRN complex: Double strand breaks sensor. MRN complex association is a first event after the DNA damage.; PMID 16531125, 17303408)
20. PP5*/RAD17 (PPP5C:RAD17) [Nucleus] => PPP5C [Nucleus] + RAD17 [Nucleus] (dissociation; requires Fanconi_DNA_st1 gene [Nucleus], HR_DNA_st1 gene [Nucleus], A_NHEJ_DNA_st1 gene [Nucleus], C_NHEJ_DNA_st1 gene [Nucleus])
21. C_NHEJ_DNA_st2 gene [Nucleus] => C_NHEJ_DNA_st3 gene [Nucleus] (catalysed by PNK:XRCC4:LIG4 [Nucleus])
22. C_NHEJ_DNA_st3 gene [Nucleus] => C_NHEJ_DNA_st4 gene [Nucleus] (catalysed by TdT [Nucleus], POLL [Nucleus], POLM [Nucleus], Artemis*/DNA-PK*/Ku70*/Ku80*/PARP1/PARP3 (Artemis {phosphorylated at S645, phosphorylated at S385, phosphorylated at S516, phosphorylated at S518, active}:Ku80:Ku70:2xDNA-PK {active}:PARP3) [Nucleus]; PMID 16738138)
23. C_NHEJ_DNA_st4 gene [Nucleus] => C_NHEJ_DNA_st5 gene [Nucleus] (catalysed by Artemis*/APLF/DNA-PK*/Ku70*/Ku80*/LIG4/PARP3/XLF/XRCC4 (Artemis {phosphorylated at S645, phosphorylated at S385, phosphorylated at S516, phosphorylated at S518}:LIG4 {active}:XLF:2xXRCC4:Ku80:Ku70:2xDNA-PK:PARP3:APLF) [Nucleus])
24. C_NHEJ_DNA_st5 gene [Nucleus] => Repaired_DNA gene [Nucleus] (several steps; reactionType:is.a)
25. HR_DNA_st1 gene [Nucleus] => C_NHEJ_DNA_st1 gene [Nucleus] (requires G1 phase [Nucleus]; If the cell is in G1 phase, the double strand break will be repeated by C_NHEJ, because there is no homologous template from sister chromatide. If the cell is in S/G2 phase, HR will take place.; PMID 19490890)
26. Intact_DNA gene [Nucleus] => Deaminated_alkylated_mismatched_base gene [Nucleus] (catalysed by IR [Nucleus], Alkylating agents [Nucleus], ROS [Nucleus], Lipid peroxides [Nucleus]; http://dnatraffic.ibb.waw.pl/classification/dna_damages For BER activation by IR For BER activation by ROS; PMID 22258607, 19267553, 18256616, 19414382, 21204762, 20832016, 17892593, 23249296, 22122466, 20510258, 21251944, 23311711)
27. Intact_DNA gene [Nucleus] => Oxidized_ring-saturated_hydrolysed_base gene [Nucleus] (catalysed by ROS [Nucleus], IR [Nucleus], Lipid peroxides [Nucleus], Alkylating agents [Nucleus]; For BER activation by ROS; PMID 23249296, 22122466, 20510258, 21251944, 23311711)
28. Deaminated_alkylated_mismatched_base gene [Nucleus] => C_NHEJ_DNA_st1 gene [Nucleus] (catalysed by S phase [Nucleus])
29. Deaminated_alkylated_mismatched_base gene [Nucleus] => HR_DNA_st1 gene [Nucleus] (catalysed by S phase [Nucleus])
30. Oxidized_ring-saturated_hydrolysed_base gene [Nucleus] => C_NHEJ_DNA_st1 gene [Nucleus] (catalysed by S phase [Nucleus])
31. Oxidized_ring-saturated_hydrolysed_base gene [Nucleus] => HR_DNA_st1 gene [Nucleus] (catalysed by S phase [Nucleus])
32. Intact_DNA gene [Nucleus] => Single_strand_breaks_SSB gene [Nucleus]
33. Single_strand_breaks_SSB gene [Nucleus] => Double_strand_breaks_DSB gene [Nucleus] (catalysed by S phase [Nucleus]; SSB convert to DSB in S phase during DNA replication)
34. Double_strand_breaks_DSB gene [Nucleus] => HR_DNA_st1 gene [Nucleus] (several steps; reactionType:is.a)
35. Double_strand_breaks_DSB gene [Nucleus] => C_NHEJ_DNA_st1 gene [Nucleus] (several steps; reactionType:is.a)
36. DNA-PK [Nucleus] => 2xDNA-PK {active} [Nucleus] (inhibited by WRN [Nucleus])
37. Ku80 [Nucleus] + Ku70 [Nucleus] + WRN [Nucleus] + DNA-PK [Nucleus] => Ku80:Ku70:WRN:DNA-PK [Nucleus] (association; Binding between Ku70/80/DNA-PK and WRN inhibits Ku activity WRN is a key activator of alt_NHEJ pathway C_NHEJ and A_NHEJ are competing mechanisms; PMID 17303082, 12202749, 18524993, 24050180)
38. Artemis {phosphorylated at S645, phosphorylated at S385, phosphorylated at S516, phosphorylated at S518, active} [Nucleus] + LIG4:XLF:2xXRCC4 [Nucleus] + PARP3 [Nucleus] + 2xDNA-PK {active} [Nucleus] + Ku80 [Nucleus] + Ku70 [Nucleus] + APLF [Nucleus] => Artemis*/APLF/DNA-PK*/Ku70*/Ku80*/LIG4/PARP3/XLF/XRCC4 (Artemis {phosphorylated at S645, phosphorylated at S385, phosphorylated at S516, phosphorylated at S518}:LIG4 {active}:XLF:2xXRCC4:Ku80:Ku70:2xDNA-PK:PARP3:APLF) [Nucleus] (association; PMID 9242410)
39. 2xDNA-PK {active} [Nucleus] + Artemis {phosphorylated at S645, phosphorylated at S385, phosphorylated at S516, phosphorylated at S518, active} [Nucleus] + Ku70*/Ku80 (Ku80:Ku70) [Nucleus] + PARP3 [Nucleus] => Artemis*/DNA-PK*/Ku70*/Ku80*/PARP1/PARP3 (Artemis {phosphorylated at S645, phosphorylated at S385, phosphorylated at S516, phosphorylated at S518, active}:Ku80:Ku70:2xDNA-PK {active}:PARP3) [Nucleus] (association; PMID 11955432, 19772495)
40. Securin [Nucleus] => Securin {phosphorylated at S165} [Nucleus] (catalysed by CDC2*/CycB (CDK1 {phosphorylated at T161}:CyclinB1) [Nucleus], 2xDNA-PK {active} [Nucleus]; PMID 9892021)
41. Securin {phosphorylated at S165} [Nucleus] => Securin [Nucleus] (catalysed by PP2A [Nucleus]; PMID 16705156)
42. Ku70*/Ku80 (Ku80:Ku70) [Nucleus] + Securin [Nucleus] => Ku70*/Ku80*/Securin (Ku80:Ku70:Securin) [Nucleus] (association; Link between spindle checkpoint and ds break DNA repair pathway (C_NHEJ); PMID 17962814)
43. Ku70 [Nucleus] + Ku80 [Nucleus] => Ku70*/Ku80 (Ku80:Ku70) [Nucleus] (association; catalysed by ATM/H2AX*/MDC1/MRE11*/NBS*/RAD50 (MRE11:H2AFX {phosphorylated at S139, ubiquitinated}:ATM {phosphorylated at S1981, phosphorylated at S367, phosphorylated at S1893, active}:RAD50:MDC1 {phosphorylated}:NBS1 {phosphorylated at S343}) [Nucleus]; PMID 19772495)
44. XRCC4 [Nucleus] + LIG4 [Nucleus] + PNK [Nucleus] => PNK:XRCC4:LIG4 [Nucleus] (association)
45. Artemis [Nucleus] => Artemis {phosphorylated at S645, phosphorylated at S385, phosphorylated at S516, phosphorylated at S518, active} [Nucleus] (catalysed by DNA-PK [Nucleus]; PMID 16093244)
46. 2xXRCC4 [Nucleus] + LIG4 [Nucleus] + XLF [Nucleus] => LIG4:XLF:2xXRCC4 [Nucleus] (association)
47. XRCC4 [Nucleus] => 2xXRCC4 [Nucleus]

Genes: XRCC5, PNKP, LIG3, XRCC1, MLH1, PMS2, MSH2, MSH6, DCLRE1C, LIG4, XRCC4, MRE11, RNF8, XRCC6, RAD50, ATR, ATRIP, CDK1, PTTG1, H2AX, TP53, BRCA1, RBBP8, PPP5C, RAD17, PARP1, ATM, NBN, PRKDC, CCNB1, MDC1, PARP2, PARP3, APLF, WRN, POLL, PPP2CA, PPP2CB, PTPA, PPP2R5C, PPP2R5D, PPP2R2B, PPP2R5A, PPP2R2A, PPP2R5E, PPP2R1B, PPP2R1A, PPP2R2C, PPP2R5B, PPP2R3A, PPP2R2D, PPP2R3B, CHEK1, POLM, DNTT, CSNK2A1, CSNK2A2, CSNK2B, CSNK2A3, PARG, CDK5

Small molecules and drugs: Interstrand crosslinking agents*, Topoisomerase inhibitors*, ROS, Alkylating agents*, Lipid peroxides*, Dbait*

Outcomes and processes: G1 phase, S phase, Replication error